1-Alkyl-glycerol-3-phosphate (cpd36934) in ModelSEED biochemistry

formula C4H8O6PR, charge -2; SMILES *COC[C@@H](O)COP(=O)([O-])[O-]

MetaCyc 1-Alkyl-glycerol-3-phosphate

Consumed in:
- NADP + 1-Alkyl-glycerol-3-phosphate <=> NADPH + H+ + 1-alkyl-glycerone 3-phosphate (rxn42247, EC 1.1.1.101)
- ACYL-COA + 1-Alkyl-glycerol-3-phosphate <=> CoA + 1-Alkyl-2-acyl-glycerol-3-phosphate (rxn43247)